Labetalol
Oryctolagus cuniculus, Comparative Toxicogenomics Database, MeSH D007741

Labetalol binds to protein:
- ADRB1, ADRB2 (PMID 2462161)

Interactions in context:
- Labetalol inhibits the reaction [Dihydroalprenolol binds to ADRB1 protein] (PMID 2462161)
- Labetalol inhibits the reaction [CGP 12177 binds to ADRB2 protein] (PMID 2462161)
- Labetalol inhibits the reaction [Dihydroalprenolol binds to ADRB2 protein] (PMID 2462161)
